GAPDH
Type: protein
Organism: Homo sapiens
Identifier: P04406
Protein name: Glyceraldehyde-3-phosphate dehydrogenase

Curated causal relations that act on it:
AMPK (complex: PRKAB2, PRKAG1, PRKAA2, PRKAA1, PRKAG3, PRKAG2, PRKAB1) up-regulates the activity of GAPDH by phosphorylation at Ser122 (GAKRVIIsAPSADAP).
  Evidence (PMID 26626483; Mus musculus): Under glucose starvation, but not amino acid starvation, cytoplasmic GAPDH is phosphorylated on Ser122 by activated AMPK. This causes GAPDH to redistribute into the nucleus. Inside the nucleus, GAPDH interacts directly with Sirt1, displacing Sirt1's repressor and causing Sirt1 to become activated.

PRKAA1 (5'-AMP-activated protein kinase catalytic subunit alpha-1) up-regulates the activity of GAPDH by phosphorylation at Ser122 (GAKRVIIsAPSADAP).
  Evidence (PMID 26626483; Mus musculus): Under glucose starvation, but not amino acid starvation, cytoplasmic GAPDH is phosphorylated on Ser122 by activated AMPK. This causes GAPDH to redistribute into the nucleus. Inside the nucleus, GAPDH interacts directly with Sirt1, displacing Sirt1's repressor and causing Sirt1 to become activated.

STK4 (Serine/threonine-protein kinase 4) up-regulates the activity of GAPDH by phosphorylation.
  Evidence (PMID 23527007; Homo sapiens): Interestingly, GAPDH is phosphorylated by Mst1 to a comparable extent as its known substrate MBP, suggesting that GAPDH is a good substrate of Mst1 at least in vitro. Moreover, interaction of Mst1 with GAPDH caused a robust phosphorylation of GAPDH and markedly increased the Mst1 activity in cells.

VRK2 (Serine/threonine-protein kinase VRK2) up-regulates the activity of GAPDH by phosphorylation at Ser151 (LKIISNAsCTTNCLA).
  Evidence (PMID 37450367; Homo sapiens, hepatoma cell line): Mechanistically, FBXW10 promotes GAPDH polyubiquitination and activation; VRK2-dependent phosphorylation of GAPDH Ser151 residue is critical for GAPDH ubiquitination and activation.

FBXW10 (F-box/WD repeat-containing protein 10) up-regulates the activity of GAPDH by polyubiquitination.
  Evidence (PMID 37450367; Homo sapiens, hepatoma cell line): Mechanistically, FBXW10 promotes GAPDH polyubiquitination and activation; VRK2-dependent phosphorylation of GAPDH Ser151 residue is critical for GAPDH ubiquitination and activation.

BACH1 (Transcription regulator protein BACH1) up-regulates the quantity of GAPDH by transcriptional regulation.
  Evidence (PMID 31257027; Homo sapiens): BACH1 activates transcription of Hexokinase 2 and Gapdh and increases glucose uptake, glycolysis rates, and lactate secretion, thereby stimulating glycolysis-dependent metastasis of mouse and human lung cancer cells.

AKT1 (RAC-alpha serine/threonine-protein kinase) down-regulates the activity of GAPDH by phosphorylation at Thr237 (GMAFRVPtANVSVVD).
  Evidence (PMID 23332158; Homo sapiens): GAPDH is phosphorylated by protein kinase B (AKT) on T237, which prevents GAPDH nuclear translocation and suppresses GAPDH mediated apoptosis. GAPDH is phosphorylated by protein kinase B (AKT) on T237, which prevents GAPDH nuclear translocation and suppresses GAPDH-mediated apoptosis ( ).